4-oxocyclohexanecarboxylate 2-dehydrogenase
Rhea reaction RHEA:79151

Enzyme classification: EC 1.17.3.5, 4-oxocyclohexanecarboxylate 2-dehydrogenase
Equation: 4-oxocyclohexane-1-carboxylate + O2 = 4-oxocyclohex-2-ene-1-carboxylate + H2O2
Left side:
- 4-oxocyclohexane-1-carboxylate [4-oxocyclohexanecarboxylate]: CHEBI:15777; formula C7H9O3, charge -1; SMILES O=C1CCC(C(=O)[O-])CC1
- O2 [dioxygen]: CHEBI:15379; formula O2, charge 0; SMILES O=O
Right side:
- 4-oxocyclohex-2-ene-1-carboxylate: CHEBI:229702; formula C7H7O3, charge -1; SMILES O=C1C=CC(C(=O)[O-])CC1
- H2O2 [hydrogen peroxide]: CHEBI:16240; formula H2O2, charge 0; SMILES OO
Reaction SMILES (left to right): O=C1CCC(C(=O)[O-])CC1.O=O>>O=C1C=CC(C(=O)[O-])CC1.[H]OO[H]
Status: approved, chemically balanced.
Cross-references: MetaCyc RXN-24280

Enzymes curated in Swiss-Prot (1 proteins, 1 organisms):
- Sinomonas cyclohexanicum (Corynebacterium cyclohexanicum): chcC1, 4-oxocyclohexanecarboxylate 2-dehydrogenase (P0DXE2; physiological direction left-to-right; experimental; PMID:34583900, PMID:8281951)

Literature: PMID:34583900, PMID:8281951
